Pabpc1l2b, Bc1 mouse PMID:37704377
GO-CAM causal activity model. Organism: Mus musculus.

Activities:
1. activity of Pabpc1l2b [PMID 37704377]
   is causally upstream of or within translation [PMID 37704377]

2. poly(A) binding, enabled by Pabpc1l2b

3. lncRNA binding, enabled by Pabpc1l2b [PMID 37704377]

4. protein binding, enabled by Bc1 [PMID 37704377]

5. mRNA binding, enabled by Pabpc1l2b [PMID 37704377]

Gene products: Bc1, Pabpc1l2b